MNXR199529: reaction in the MetaNetX namespace

Reaction: fructosylglycine (MNXM1103593) + O2 (MNXM735438) = 2-[(E)-[(3S,4R,5R)-3,4,5,6-tetrahydroxy-2-oxohexylidene]amino]acetate (MNXM1559590) + H(+) (MNXM1) + H2O2 (MNXM732620)
Mass and charge balanced.
Compounds:
- fructosylglycine (MNXM1103593; chebi:24108), C8H15NO7, charge 0, SMILES O=C(O)CNCC(=O)[C@@H](O)[C@H](O)[C@H](O)CO
- O2 (MNXM735438; chebi:15379), O2, charge 0, SMILES O=O
- 2-[(E)-[(3S,4R,5R)-3,4,5,6-tetrahydroxy-2-oxohexylidene]amino]acetate (MNXM1559590; metacycM:CPD-25242), C8H12NO7, charge -1, SMILES O=C([O-])C/N=C/C(=O)[C@@H](O)[C@H](O)[C@H](O)CO
- H(+) (MNXM1; mnx:PROTON), H, charge 1, SMILES [H+]
- H2O2 (MNXM732620; chebi:16240), H2O2, charge 0, SMILES [H]OO[H]

The same reaction in each source database:
- MetaCyc RXN-22779: N-(1-deoxy-D-fructos-1-yl)glycine + dioxygen => 2-[(E)-[(3S,4R,5R)-3,4,5,6-tetrahydroxy-2-oxohexylidene]amino]acetate + hydrogen peroxide + H+
